Candidate Homo sapiens genes, from OCR of the figure and alias matching: EGFR, JAK2, SRC

Caption: EGFR transactivation by GPCRs and cytokine receptors. Various signalling stimuli induce EGFR tyrosine phosphorylation to activate different downstream signalling pathways. Apart from the activation of the classical Ras-MAP kinase pathway, GPCR-EGFR cross-talk is critical for G-protein-mediated stress fibre formation, ion channel modulation or PI-3K-stimulated phospholipid turnover. In contrast to cytokine-induced EGFR tyrosine phosphorylation by janus kinase (Jak)2, GPCR-induced EGFR transactivation is dependent on the intrinsic kinase activity of the receptor, and several cytoplasmic mediators have been controversially discussed in the literature.
Paper: Tyrosine kinase signalling in breast cancer: Epidermal growth factor receptor - convergence point for signal integration and diversification. Norbert Prenzel, et al. Breast Cancer Res. 2000;2(3):184-190. PMC138773, Figure 1
Pathway figure: EGFR transactivation by GPCRs and cytokine receptors
